Presenilin
Signalling relations curated in SPIKE. Organism: Homo sapiens.
It is thought that the presenilins are involved in the cleavage of the Notch receptor, such that they either directly regulate gamma-secretase activity or themselves are protease enzymes. 

Family with members: PSEN1, PSEN2